A biochemical reaction

[Equation]
Glutaryl-CoA + Electron-transferring flavoprotein <=> Glutaconyl-1-CoA + Reduced electron-transferring flavoprotein

[Compounds]
Glutaryl-CoA (C00527, C26H42N7O19P3S)
Glutaconyl-1-CoA (C02411, C26H40N7O19P3S)
Electron-transferring flavoprotein (C04253)
Reduced electron-transferring flavoprotein (C04570)

[Substrate-product pairs]
Glutaryl-CoA / Glutaconyl-1-CoA (RC00052)

This reaction is glutaryl-CoA:electron-transfer flavoprotein 2,3-oxidoreductase.
KEGG reaction R10074

[Enzymes]
1.3.99.8 2-furoyl-CoA dehydrogenase (EC 1.3.8.6)

[Orthologs]
glutaryl-CoA dehydrogenase (GCDH, gcdH, K00252): human GCDH

[Comment]
subsequently R03028

[Cross-references]
RHEA: 20592
